Clomiphene
Mus musculus, Comparative Toxicogenomics Database, MeSH D002996

Clomiphene results in decreased expression of mRNA:
- Hoxa10, Itgb3, Lif (PMID 26603317)

Clomiphene results in decreased expression of protein:
- Hoxa10, Itgb3, Lif (PMID 26603317)

Interactions in context:
- Clomiphene binds to and results in increased activity of NR1I2 protein (PMID 33049310)

Effects on cell and tissue processes:
- Clomiphene inhibits the reaction [Streptozocin results in decreased male gonad development], in Testis, Seminiferous Tubules (PMID 31682803)
- Clomiphene results in decreased plasma membrane bounded cell projection organization, in Endometrium (PMID 26603317)
